Curated chemical-gene interactions, Comparative Toxicogenomics Database
Organism: Homo sapiens

The compound results in increased activity of protein:
- ATM, CHEK2 (PMID 23943154)

Interactions in context:
- the compound results in increased phosphorylation of and results in increased degradation of CDC25A protein (PMID 23943154)

Effects on cell and tissue processes:
- the compound affects cell cycle DNA replication, in Pancreas, Cell Line, Tumor (PMID 23943154)
- the compound affects dATP metabolic process, in Pancreas, Cell Line, Tumor (PMID 23943154)
- the compound affects negative regulation of DNA biosynthetic process, in Pancreas, Cell Line, Tumor (PMID 23943154)
- the compound affects regulation of ERK1 and ERK2 cascade, in Pancreas, Cell Line, Tumor (PMID 23943154)
- the compound affects regulation of p38MAPK cascade, in Pancreas, Cell Line, Tumor (PMID 23943154)
- the compound affects removal of superoxide radicals, in Pancreas, Cell Line, Tumor (PMID 23943154)

Compound: digalloylresveratrol (MeSH C534866)
